Cobalamin ABC transporter complex
Organism: Escherichia coli K-12
Complex Portal accession: CPX-2105
Also called: ATP phosphohydrolase (vitamin B12-importing) complex; cobalamin transporter complex; cobalamin-transporting BtuCDF; Vitamin B12 transport complex; BtuCDF complex
Assembly: Heteropentamer

High affinity cobalamin (vitamin B12) transporter. Member of the ATP-binding cassette (ABC) superfamily of transporters, prokaryote-type (PK-type) subfamily.

Properties: ATP-binding cassette (ABC) transporters are integral membrane proteins that actively transport molecules across the lipid membrane against a concentration gradient, using the energy derived from the hydrolysis of ATP. ABC transporters are composed of two transmembrane domains (TMDs) which are the integral membrane proteins and two nucleotide binding domain (NBDs) proteins associated with the TMDs on one side of the membrane. The TMDs form the transport channel and consist of several membrane-spanning alpha-helices. The NBDs bind and hydrolyse ATP. ATP binding induces conformational changes in the NBDs, forcing them into closer contact and forming the characteristic nucleotide sandwich dimer. This then causes a conformational change in the TMDs which results in the opening of the transport channel. The PK-type ABC transporters are importers that require additional periplasmic binding proteins to recruit substrates from the extracellular space and deliver them to the core transporter. Typically each component in PK-type ABC transporters is a separate protein, arising from an individual gene in an operon coding for the complete transporter.

Gene Ontology: membrane (GO:0016020); cobalamin transport (GO:0015889); ATP binding (GO:0005524); ATPase-coupled vitamin B12 transmembrane transporter activity (GO:0015420); cobalamin binding (GO:0031419); cobalamin transport complex (GO:1990191)

Components:
- btuC (Vitamin B12 import system permease protein BtuC, UniProt P06609), 2 copies
- btuD (Vitamin B12 import ATP-binding protein BtuD, UniProt P06611), 2 copies
- btuF (Vitamin B12-binding protein, UniProt P37028), 1 copy

Ligands: cobalamin (CHEBI:30411)
EC: 7.6.2.8
Rhea reactions: RHEA:17873
PDB structures: 2qi9, 4fi3
Evidence: physical interaction evidence used in manual assertion (ECO:0000353); intact:EBI-7845130
References: PMID 23000901, PMID 17673622